# cell division protein YtfB
KEGG ortholog K07269
Symbol: ytfB

[Functional classification]
  KEGG Orthology (KO) > Brite Hierarchies > Protein families: genetic information processing > Chromosome and associated proteins
  Chromosome and associated proteins > Prokaryotic type > Chromosome partitioning proteins > Divisome proteins

[Genes in model organisms]
  Escherichia coli K-12 MG1655: ytfB

[Cross-references]
  COG: COG3061

[References]
  Jorgenson MA and Young KD. YtfB, an OapA Domain-Containing Protein, Is a New Cell Division Protein in Escherichia coli. J Bacteriol 200:e00046-18 (2018) PMID:29686141
